Anxa11 (MGI:MGI:108481)
GO-CAM causal activity model. Organism: Mus musculus.

Annotated activities:
- Anxa11 has calcium ion binding [direct assay: PMID 12689336]
- Anxa11 has calcium-dependent phospholipid binding [direct assay: PMID 12689336]
- Anxa11 has phosphatidylethanolamine binding [direct assay: PMID 12689336]
Other statements:
- Anxa11 (located in cytoplasm (part of Sertoli cell)) [direct assay: PMID 16127703]